Haloperidol Metabolism Pathway (SMP0125333)

Organism: Homo sapiens
Category: Metabolite Pathway / Metabolic

Description:
Haloperidol is an antipsychotic agent used to treat schizophrenia and other psychoses, as well as symptoms of agitation, irritability, and delirium. Haloperidol is used widely in different countries. It is available in various forms; the oral route is the most common. For oral administration, it is available as a tablet form and oral concentrate form. It is also available in a nasal spray formulation. Haloperidol is extensively metabolised in the liver with only about 1% of the administered dose excreted unchanged in urine. In humans, haloperidol is biotransformed to various metabolites, including p-fluorobenzoylpropionic acid, 4-(4-chlorophenyl)-4-hydroxypiperidine, reduced haloperidol, pyridinium metabolites, and haloperidol glucuronide. The enzymes involved in the biotransformation of haloperidol include cytochrome P450 (CYP) including CYP3A4 and CYP2D6, carbonyl reductase and uridine di-phosphoglucose glucuronosyltransferase enzymes. The greatest proportion of the intrinsic hepatic clearance of haloperidol is performed by glucuronidation and followed by the reduction of haloperidol to reduced haloperidol and by CYP-mediated oxidation.

Proteins:
Solute carrier family 22 member 1 (SLC22A1, O15245); Carbonyl reductase [NADPH] 1 (CBR1, P16152); Cytochrome P450 3A4 (CYP3A4, P08684); UDP-glucuronosyltransferase 1-9 (UGT1A9, O60656)

Compounds and other labels in the diagram:
Flavin Mononucleotide; FMNH2; Glucuronide; Haloperidol; Hydrogen Ion; NADP; NADPH; Oxygen; Uridine 5'-diphosphate; Uridine diphosphate glucuronic acid; Water

References:
PMID 32809727, PMID 29126136, PMID 17344335, PMID 3141401, PMID 2182121, PMID 11181494, PMID 3460094, PMID 3267210, PMID 1910331, PMID 11434514, PMID 15815621